Pathway figure: Nanotechnology-based targeted delivery strategies for the treatment of Alzheimer's disease
Paper: Nanotechnology-based targeted delivery strategies for the treatment of Alzheimer's disease. Xiaokui Yuan, et al. Nanoscale Adv. 2026 Feb 27;8(7). PMC12991028, F6
Candidate Homo sapiens genes, from OCR of the figure and alias matching: MTOR, ULK1, LAMP2, NHS
Candidate Mus musculus genes, from OCR of the figure and alias matching: ba, Mtor, Ulk1, Lamp2, Nhs

Caption: (A) Graphic illustration of the autophagy pathway and its impairment in CRND8 glial cells at two levels: lowered autophagy induction and lysosomal proteolytic dysfunction, which are believed to contribute to AD pathogenesis,6,27 macroautophagy, hereafter referred to as autophagy, involves induction steps dependent on the inhibition of mTOR, elongation of a membrane structure (phagophore) around a substrate or a region of cytoplasm, closure of this structure to form an autophagosome, and fusion of the autophagosome with lysosomes creating an autolysosome within which autophagosomes are degraded by acidic hydrolases, yielding a lysosome. To assess autophagy, we assayed the activation state of mTOR (induction), formation, and translocation of LC3-II to autophagosomes (autophagosome formation), and autolysosomal degradation of autophagy substrates, including two autophagy related proteins, LC3-II and p62. Lysosome function is monitored by assay of cathepsin D (CatD) activation (proteolysis), CatD maturation (enzyme activation and lysosomal pH), and lysosomal acidification. The graphic depicts the sites of action of ingle-walled carbon nanotubes (SWNTs), internalized by endocytosis, in restoring normal autophagy function by depressing mTOR activity (asterisks) to stimulate autophagy induction and enhancing lysosomal proteolysis by increasing cathepsin activation possibly by restoring normal acidification of lysosomes (asterisks).145. (B) Designed fabrication of THN with autophagy-activating capacity for AD treatment. (a) Preparation of THN. (b) Schematic illustration of THN for activating autophagy-mediated clearance of pathogenic tau in AD. THN is given via intracerebroventricular (i.c.v.) injection and can penetrate into the pathological hippocampus. THN can simultaneously target and bind to the intracellular hyperphosphorylated tau (p-tau) and/or PHFs and selectively accumulate in the tauopathy-associated cells and brain regions. Also, THN is capable of enhancing autophagic flux by concurrently inhibiting mTOR and activating TFEB, which promotes efficient clearance of pathogenic tau and thus restores tau homeostasis in the brain.146
